Organism: Homo sapiens
Source: HTRIdb
Content: experimentally verified transcription factor binding to human genes, grouped by technique and paper

Electrophoretic Mobility Shift Assay, PMID 12220531 (1):
- AKR1C4 (aldo-keto reductase family 1 member C4)

Transcription factor: HNF4G (hepatocyte nuclear factor 4 gamma)
